# Lyn (LYN proto-oncogene, Src family tyrosine kinase)

Organism: Rattus norvegicus
Source: PhosphoSitePlus kinase-substrate dataset
Notation: residue and position, then seven residues on each side, with modifiable residues in lower case

Substrates (4):
- Pag1 (phosphoprotein membrane anchor with glycosphingolipid microdomains 1): Y381 GEEPEPDyEAIQTLN in PAG (in vivo, mouse kinase); Y409 LVPKENDyESIGDLQ in PAG (in vivo, mouse kinase); Y314 EEEISAMysSVNKPG in PAG (in vivo, mouse kinase)
- Pdia3 (protein disulfide isomerase family A, member 3): Y467 KKLTPKKyEGGRELN in Thioredoxin (in vitro); Y454 VkGFPTIyFsPANKK in Thioredoxin (in vitro); Y445 ANDVPSPyEVkGFPT in Thioredoxin (in vitro)
- Ptk2 (protein tyrosine kinase 2): Y577 yMEDstyyKAsKGKL in PK_Tyr_Ser-Thr (in vivo); Y576 RyMEDstyyKAsKGK in PK_Tyr_Ser-Thr (in vivo)
- Syk (spleen associated tyrosine kinase): Y346 TEVyESPyADPEEIR (in vivo)
